A lipid-related gene of Rattus norvegicus (LIPID MAPS Proteome Database).

EC Number: 2.7.1.67;
Summary: catalyzes the phosphorylation of phosphatidylinositol (PI) at the D-4 position of inositol ring [RGD, Feb 2006]
Catalytic Activity: ATP + 1-phosphatidyl-1D-myo-inositol = ADP + 1-phosphatidyl-1D-myo-inositol 4-phosphate
Enzyme Regulation: Activated by Triton X-100, insensitive to inhibition by adenosine and inhibited by wortmannin
Function: Acts on phosphatidylinositol (PtdIns) in the first committed step in the production of the second messenger inositol- 1,4,5,-trisphosphate.
Similarity: Belongs to the PI3/PI4-kinase family. Type III PI4K subfamily
Similarity: Contains 1 PI3K/PI4K domain. {ECO:0000255 PROSITE- ProRule:PRU00269}.
Similarity: Contains 1 PIK helical domain. {ECO:0000255 PROSITE- ProRule:PRU00878}.
Subcellular Location: Cytoplasm . Membrane . Note=Associates with the membranes of Golgi vesicles and vacuoles.
Tissue Specificity: Detected in the brain, kidney and lung. Less intensely expressed in the small intestine, uterus, adrenal gland, heart, skeletal muscle, thymus, spleen and testis
KEGG pathways: Inositol phosphate metabolism; Inositol phosphate metabolism, PI=> PIP2 => Ins(1,4,5)P3 => Ins(1,3,4,5)P4; Metabolic pathways; Phosphatidylinositol signaling system
Reactome pathways: Metabolism; Metabolism of lipids and lipoproteins; Phospholipid metabolism; PI Metabolism; Synthesis of PIPs at the ER membrane; Synthesis of PIPs at the Golgi membrane
GO function: 1-phosphatidylinositol 4-kinase activity (IDA); ATP binding (IEA)
GO process: phosphatidylinositol-mediated signaling (IEA)
GO component: Golgi-associated vesicle membrane (IDA); plasma membrane (IBA)
Domains: Armadillo-type fold; Phosphatidylinositol 3-/4-kinase, catalytic domain; Phosphatidylinositol 3/4-kinase, conserved site; Phosphatidylinositol Kinase; Phosphoinositide 3-kinase, accessory (PIK) domain; Protein kinase-like domain

Name of this entry: Pi4ka, phosphatidylinositol 4-kinase, catalytic, alpha (Rattus norvegicus).